Cone-rod dystrophy and cone dystrophy
KEGG disease H00481
Category: Nervous system disease

Cone-rod dystrophy (CORD) and cone dystrophy (COD) are a subgroup of inherited retinal dystrophies characterized by progressive loss of photoreceptor function. In contrast to retinitis pigmentosa (RP), deterioration of the cone cells is more severe than the rod cells. In CORD, there is a progressive loss of cone photoreceptor function followed by gradual loss of rod photoreceptor function and retinal degeneration. In COD, cone function decreases progressively from its onset, though rod function is well preserved until the late stages of the disease.

## Genes
* (CORD2) CRX (cone-rod homeobox)
* (CORD3) ABCA4 (ATP binding cassette subfamily A member 4)
* (CORD5) PITPNM3 (PITPNM family member 3)
* (CORD6/RCD2) GUCY2D (guanylate cyclase 2D, retinal)
* (CORD9) ADAM9 (ADAM metallopeptidase domain 9)
* (CORD10) SEMA4A (semaphorin 4A)
* (CORD11) RAX2 (retina and anterior neural fold homeobox 2)
* (CORD12) PROM1 (prominin 1)
* (CORD13) RPGRIP1 (RPGR interacting protein 1)
* (CORD14/COD3) GUCA1A (guanylate cyclase activator 1A)
* (CORD15) CDHR1 (cadherin related family member 1)
* (CORD16) C8orf37 (cilia and flagella associated protein 418)
* (CORD18) RAB28 (RAB28, member RAS oncogene family)
* (CORD19) TTLL5 (tubulin tyrosine ligase like 5)
* (CORD20) POC1B (POC1 centriolar protein B)
* (CORD21) DRAM2 (DNA damage regulated autophagy modulator 2)
* (CORD22) TLCD3B (TLC domain containing 3B)
* (CORD24) UNC119 (unc-119 lipid binding chaperone)
* (CORDX1/COD1) RPGR (retinitis pigmentosa GTPase regulator)
* (CORDX3) CACNA1F (calcium voltage-gated channel subunit alpha1 F)
* (COD4) PDE6C (phosphodiesterase 6C)
* (RCD3A) PDE6H (phosphodiesterase 6H)
* (RCD3B) KCNV2 (potassium voltage-gated channel modifier subfamily V member 2)
* (RCD4) CACNA2D4 (calcium voltage-gated channel auxiliary subunit alpha2delta 4)

## Pathways
* Calcium signaling pathway (hsa04020)

## Networks
* Calcium signaling (nt06528)

## Parent group
* Macular dystrophy

## Subgroups
* Cone-rod dystrophy (CORD)
* Cone dystrophy (COD)
* Retinal cone dystrophy (RCD)

## Classification
* Human diseases in ICD-11 classification > 09 Diseases of the visual system > Disorders of the eyeball posterior segment > Disorders of the retina > 9B70  Inherited retinal dystrophies
* Pathway-based classification of diseases > Signal transduction > nt06528  Calcium signaling

## Cross-references
* ICD-11: 9B70
* MeSH: D000071700
* OMIM: 120970 604116 600977 601777 603649 612775 610283 610381 612657 608194 602093 613660 614500 615374 615860 615973 616502 619531 620342 304020 300476 613093 610024 610356 610478

## References
* Hamel CP. Cone rod dystrophies. Orphanet J Rare Dis 2:7 (2007) PMID:17270046 [CRX, ABCA4, RIMS1, ADAM9, RPGRIP1, GUCY2D, GUCA1A, RPGR, CACNA1F]
* Adams NA et al. The retinal ciliopathies. Ophthalmic Genet 28:113-25 (2007) PMID:17896309 [RPGRIP1, RPGR]
* Kohn L et al. Mutation in the PYK2-binding domain of PITPNM3 causes autosomal dominant cone dystrophy (CORD5) in two Swedish families. Eur J Hum Genet 15:664-71 (2007) PMID:17377520 [PITPNM3]
* Garcia-Hoyos M et al. Mutation analysis at codon 838 of the Guanylate Cyclase 2D gene in Spanish families with autosomal dominant cone, cone-rod, and macular dystrophies. Mol Vis 17:1103-9 (2011) PMID:21552474 [GUCY2D]
* Abid A et al. Identification of novel mutations in the SEMA4A gene associated with retinal degenerative diseases. J Med Genet 43:378-81 (2006) PMID:16199541 [SEMA4A]
* Henderson RH et al. Biallelic mutation of protocadherin-21 (PCDH21) causes retinal degeneration in humans. Mol Vis 16:46-52 (2010) PMID:20087419 [CDHR1]
* Estrada-Cuzcano A et al. Mutations in C8orf37, encoding a ciliary protein, are associated with autosomal-recessive retinal dystrophies with early macular involvement. Am J Hum Genet 90:102-9 (2012) PMID:22177090 [CFAP418]
* Roosing S et al. Mutations in RAB28, encoding a farnesylated small GTPase, are associated with autosomal-recessive cone-rod dystrophy. Am J Hum Genet 93:110-7 (2013) PMID:23746546 [RAB28]
* Sergouniotis PI et al. Biallelic variants in TTLL5, encoding a tubulin glutamylase, cause retinal dystrophy. Am J Hum Genet 94:760-9 (2014) PMID:24791901 [TTLL5]
* Durlu YK et al. Novel recessive cone-rod dystrophy caused by POC1B mutation. JAMA Ophthalmol 132:1185-91 (2014) PMID:24945461 [POC1B]
* El-Asrag ME et al. Biallelic mutations in the autophagy regulator DRAM2 cause retinal dystrophy with early macular involvement. Am J Hum Genet 96:948-54 (2015) PMID:25983245 [DRAM2]
* Bertrand RE et al. Ceramide synthase TLCD3B is a novel gene associated with human recessive retinal dystrophy. Genet Med 23:488-497 (2021) PMID:33077892 [TLCD3B]
* Kobayashi A et al. HRG4 (UNC119) mutation found in cone-rod dystrophy causes retinal degeneration in a transgenic model. Invest Ophthalmol Vis Sci 41:3268-77 (2000) PMID:11006213 [UNC119]
* Daich Varela M et al. PDE6C: Novel Mutations, Atypical Phenotype, and Differences Among Children and Adults. Invest Ophthalmol Vis Sci 61:1 (2020) PMID:33001157 [PDE6C, PDE6H]
* Wissinger B et al. Large deletions of the KCNV2 gene are common in patients with cone dystrophy with supernormal rod response. Hum Mutat 32:1398-406 (2011) PMID:21882291 [KCNV2]
* Wycisk KA et al. Mutation in the auxiliary calcium-channel subunit CACNA2D4 causes autosomal recessive cone dystrophy. Am J Hum Genet 79:973-7 (2006) PMID:17033974 [CACNA2D4]
